Organism: Burkholderia pseudomallei (strain 1710b)

Member: Bifunctional protein GlmU, gene glmU (BURPS1710b_0518), UniProt Q3JWX1, EC 2.7.7.23, 2.3.1.157
  alpha-D-glucosamine 1-phosphate + acetyl-CoA = N-acetyl-alpha-D-glucosamine 1-phosphate + CoA + H(+) [RHEA:13725]
  N-acetyl-alpha-D-glucosamine 1-phosphate + UTP + H(+) = UDP-N-acetyl-alpha-D-glucosamine + diphosphate [RHEA:13509]
  Cofactors: Mg(2+)
  Location: Cytoplasm
  Evidence for the pathway: by sequence model
Member: Lipid-A-disaccharide synthase, gene lpxB (BURPS1710b_2569), UniProt Q3JR42, EC 2.4.1.182
  a lipid X + a UDP-2-N,3-O-bis[(3R)-3-hydroxyacyl]-alpha-D-glucosamine = a lipid A disaccharide + UDP + H(+) [RHEA:67828]
  Evidence for the pathway: by sequence model
Member: UDP-3-O-acylglucosamine N-acyltransferase, gene lpxD (BURPS1710b_2572), UniProt Q3JR39, EC 2.3.1.191
  a UDP-3-O-[(3R)-3-hydroxyacyl]-alpha-D-glucosamine + a (3R)-hydroxyacyl-[ACP] = a UDP-2-N,3-O-bis[(3R)-3-hydroxyacyl]-alpha-D-glucosamine + holo-[ACP] + H(+) [RHEA:53836]
  Evidence for the pathway: by sequence model

Pathway: LPS lipid A biosynthesis (bacterial outer membrane biogenesis) in Burkholderia pseudomallei (strain 1710b).
